Wortmannin
Cavia porcellus, Comparative Toxicogenomics Database, MeSH D000077191

Interactions in context:
- Wortmannin inhibits the reaction [ginsenoside Re results in increased phosphorylation of AKT1 protein] (PMID 16985185)

Effects on cell and tissue processes:
- Wortmannin inhibits the reaction [ginsenoside Re results in increased positive regulation of delayed rectifier potassium channel activity], in Heart Ventricles, Myocytes, Cardiac (PMID 16985185)
